Organism: Homo sapiens
Source: CORUM
Cell line: HEK-293 cells
Purification: coimmunoprecipitation; gst pull down
Reference: PMID 12644451

Subunits (2):
- ADRA1B (adrenoceptor alpha 1B): Alpha-1B adrenergic receptor
- AP2M1 (adaptor related protein complex 2 subunit mu 1): AP-2 complex subunit mu

Complex: ADRA1B-AP2M1 complex
Binding of AP50 (AP2M1) relied on a basic stretch of eight arginines in the proximal C-tail of the receptor. Direct association of the alpha1B adrenergic receptor to AP50 contributed to the agonist-induced internalization of the receptor as demonstrated by the fact that a receptor mutant lacking the AP50 binding motif was delayed in internalization (PMID: 12644451).
Functions: G protein-coupled receptor signaling pathway; receptor internalization; adrenergic receptor signaling pathway
